Candidate Homo sapiens genes, from OCR of the figure and alias matching: GC, ICOS, TLR4, TBK1, CGAS, MAVS, TLR3, OPTN, IRF3

Caption: TANK-binding kinase 1 (TBK1) in humoral responses. TBK1 functions downstream of TLR3/4-TRIF and DNA receptor cGAS-STING pathways leading to the activation of the transcription factor interferon regulatory factor 3 and the production of interferons (IFN-Is). Chronic IFN-Is prime cytotoxic functions promote the survival of NK and CD8+ T cells, presumed to have pathogenic roles in autoimmunity, as well as the formation of extrafollicular plasmablasts. TBK1 is also implicated in the inducible T cell co-stimulator (ICOS) signaling pathway in T follicular B helper (TFH) cells to thymus-dependent (TD) antigens. TBK1 is recruited to and activated upon ICOS engagement to ICOS ligand, and promotes the maturation of pre-TFH to germinal center (GC) TFH cells. TBK1 targets downstream of ICOS signaling remain to be determined. TBK1-driven ICOS signaling is necessary for the generation of GC-derived memory B and plasma cells, and TD antibody responses. Finally, TBK1 can promote autophagy through the phosphorylation of autophagy receptors proteins (optineurin, p62, or NDP52), which sequester ubiquitinated cargo (damaged or redundant organelles). Mitophagy in memory B cells and reticulophagy in plasma cells are required for their longevity in vivo. TBK1 involvement in these processes remains to be determined.
Paper: TANK-Binding Kinase 1-Dependent Responses in Health and Autoimmunity. Cynthia Louis, et al. Front Immunol. 2018;9:434. PMC5845716, F1
Pathway figure: TANK-binding kinase 1 (TBK1) in humoral responses
